CA1-retrosplenial connectivity mediates the relationship between hippocampal integration and cognitive performance
Representational differentiation and integration within the hippocampal circuit during naturalistic stimuli. Lili Sun, et al. Commun Biol. 2026;9(NA). PMC12916982, F6

Prediction of behavior based on (A) mean geodesic distance changes within the CA3-CA1 pathway and B CA1-parcels ISFC. Accuracy was measured using Spearman correlation between predicted (model-generated) and observed (true) scores (y-axis). Each dot represents results from 100 iterations of leave-half-out cross-validation. Light gray boxen plots illustrate the null distribution from 10,000 permutations. The red line denotes median accuracy for true models. Significance was assessed by comparing true model medians to the null distribution. ns: P > 0.05; *uncorrected P < 0.05. C Mediation model for the relationship among CA1-retrosplenial connectivity, geodesic distance changes within the CA3-CA1 pathway, and individual cognition scores. In this model, CA1-RSC connectivity is a complete mediator of the relationship between representational integration in the CA3-CA1 pathway and individual cognition scores. Path a is the relationship between the predictor and the mediator. Path b is the relationship between the mediator and the outcome. The total effect (path c) is the relationship between the predictor and the outcome. The direct effect (path c’) is the relationship between the predictor and the outcome, controlling for the mediator. Path a × b is the mediation effect. *P < 0.05; **P < 0.01
